Vitamin K1 oxide (cpd03477) in ModelSEED biochemistry

formula C31H46O3, charge 0, mass 466.0; SMILES C/C(=C\CC12OC1(C)C(=O)c1ccccc1C2=O)CCC[C@H](C)CCC[C@H](C)CCCC(C)C; InChIKey KUTXFBIHPWIDJQ-HBDFACPTSA-N

Synonyms: (2,3-Epoxyphytyl)menaquinone; 1,4-Naphthoquinone, 2,3-epoxy-2,3-dihydro-2-methyl-3-phytyl-2,3-Epoxyphylloquinone; 1a,7a-Dihydro-1a-methyl-7a-(3,7,11,15-tetramethyl-2-hexadecenyl)- naphth[2,3-b]oxirene-2,7-dione; 1a,7a-Dihydro-1a-methyl-7a-(3,7,11,15-tetramethyl-2-hexadecenyl)-naphth[2,3-b]oxirene-2,7-dione; 2,3-Epoxy-2,3-dihydro-2-methyl-3-phytyl-1,4-naphthoquinone; 2,3-Epoxyphylloquinone; 2,3-epoxy-2,3-dihydro-2-methyl-3-phytyl-1,4-naphthoquinone; 2,3-epoxyphylloquinone

KEGG C05849; MetaCyc 23-EPOXY-23-DIHYDRO-2-METHYL-14-NAPHTHOQ; ChEBI 15759

Formed in:
- H2O + Oxidized dithiothreitol + Vitamin K1 <=> Dithiothreitol + Vitamin K1 oxide (rxn02509, EC 1.1.4.1)
- Oxidized dithiothreitol + 3-Hydroxy-vitamin K <=> Dithiothreitol + Vitamin K1 oxide (rxn02510, EC 1.1.4.2)
- Oxidized dithiothreitol + 2-Hydroxy-vitamin K <=> Dithiothreitol + Vitamin K1 oxide (rxn04063, EC 1.1.4.2, 1.17.4.5)
- O2 + Vitamin K1 + AH2 <=> H2O + Vitamin K1 oxide + A (rxn06395, EC 1.14.99.20)
- H2O + Oxidized dithiothreitol + Vitamin K <=> Dithiothreitol + Vitamin K1 oxide (rxn06431, EC 1.1.4.1)
- O2 + Vitamin K1 + Donor-H2 <=> H2O + Vitamin K1 oxide + Acceptor (rxn17131, EC 1.14.99.20)
- H2O + Vitamin K1 + Ox-Thioredoxin <=> Vitamin K1 oxide + Red-Thioredoxin (rxn47631, EC 1.17.4.4)
- H2O + Vitamin K1 + Protein disulfide <=> Vitamin K1 oxide + Protein dithiol (rxn48862)
- O2 + 2 H+ + Vitamin K1 + Donor-H2 <=> H2O + Vitamin K1 oxide + Sulfur-Acceptors (rxn49090)
- 3-Hydroxy-vitamin K + oxidized dithiothreitol <=> Vitamin K1 oxide + 1,4-dithiothreitol (rxn49420)
- H2O + Vitamin K1 + Protein-Ox-Disulfides <=> Vitamin K1 oxide + Protein-Red-Disulfides (rxn60151)
Consumed in:
- Vitamin K1 oxide + Gla protein <=> Reduced Vitamin K + Gla protein precursor (rxn06863, EC 6.4.-.-)
- H2O + H+ + Vitamin K1 oxide + Gla protein <=> O2 + CO2 + Phytonadiol + Gla protein precursor (rxn12005, EC 4.1.1.90)
- H2O + Vitamin K1 oxide + CPD-11500 <=> O2 + CO2 + CPD-11501 + Protein-Glutamates (rxn21041, EC 4.1.1.90)
- H2O + H+ + Vitamin K1 oxide + CPD-11500 <=> O2 + CO2 + Phytonadiol + Protein-alpha-L-Glutamates (rxn48044, EC 4.1.1.90)
- H2O + H+ + Vitamin K1 oxide + 4-carboxy-L-glutamyl-[protein] <=> O2 + CO2 + Phytonadiol + L-glutamyl-[protein] (rxn52031)